Relations of Homo sapiens RAP1B in Comparative Toxicogenomics Database, through Pathway Commons
This database curates links between chemicals and genes. Its gene-to-gene pairs are inferred by rule, often only because both genes are linked to the same chemical, so the cited papers may not show a direct effect.

RAP1B has its state changed by ABCB1 [PMID 25728017, 28903495]; ADCYAP1 [PMID 7733904, 21693435]; ADIPOQ [PMID 18931039, 21693435]; ADRB1 [PMID 11562432, 12761341, 14502278, 14730417, 15060759, 17200720 and 3 more]; ADRB2 [PMID 10516654, 10952688, 11562432, 12920204, 14730417, 16036225 and 7 more]; ADRB3 [PMID 10952688, 14730417, 21693435]; ALAD [PMID 16341691, 19515364, 20510440, 28903495, 30025905, 30081045]; ALDH2 [PMID 28212632, 28903495]; AVP [PMID 20683494, 21693435]; AVPR2 [PMID 20683494, 21693435, 33638691]; BACH1 [PMID 28903495, 36096218]; CALCA [PMID 15297469, 17295025, 18463244, 21693435]; CGA [PMID 20378682, 21642635, 21693435, 23071612, 31132478, 33638691]; CGB3 [PMID 20667998, 21693435, 22461451, 23347875]; CGB5 [PMID 20667998, 21693435, 22461451, 23347875]; CGB8 [PMID 20667998, 21693435, 22461451, 23347875]; CNR1 [PMID 10422789, 11730719, 17953657, 21693435, 27429655]; CNR2 [PMID 17558435, 21693435, 27429655]; CRH [PMID 20702571, 21693435]; CRHR1 [PMID 20702571, 21693435]; DRD1 [PMID 21693435]; DRD2 [PMID 17958328, 21693435]; ESR1 [PMID 19766106, 21693435]; ESR2 [PMID 19766106, 21693435]; FSHB [PMID 18535249, 21693435].
RAP1B has its state changed by FSHR [PMID 21693435]; GCG [PMID 21693435, 25191754]; GCLM [PMID 25728017, 28903495]; GHRH [PMID 21693435, 22308467]; GIP [PMID 21693435, 25191754]; GIPR [PMID 21693435, 25191754]; GLP1R [PMID 21693435, 25191754]; GNAL [PMID 15598656, 21693435]; GNAS [PMID 11895442, 15598656, 21693435]; GPBAR1 [PMID 17963371, 21693435]; GSTT1 [PMID 25728017, 28903495]; HCAR2 [PMID 17124637, 20655299, 21693435]; HCAR3 [PMID 19237584, 21693435]; HECTD4 [PMID 28212632, 28903495]; HRH1 [PMID 2419744, 21693435]; HRH2 [PMID 9187264, 9681472, 12065605, 21693435]; HTR1A [PMID 11356925, 20580787, 21693435]; HTR1B [PMID 11134654, 21693435]; HTR7 [PMID 10720076, 14578406, 19509219, 21693435]; IL1B [PMID 8904084, 17709599, 21693435]; IL4 [PMID 12230500, 21693435]; LEP [PMID 11342529, 21693435]; LHB [PMID 6430271, 21693435, 23071612, 33638691]; LHCGR [PMID 21693435]; MT2A [PMID 22005883, 28903495].
RAP1B has its state changed by MYL2 [PMID 28212632, 28903495]; PDE4B [PMID 21693435]; PEBP1 [PMID 7565670, 9858547, 10209122, 10409742, 10725339, 10891492 and 37 more]; PTGER2 [PMID 21693435]; PTGER4 [PMID 21693435]; PTHLH [PMID 10600786, 21693435]; SLC11A2 [PMID 25483413, 28903495]; SLC4A7 [PMID 17687451, 28903495]; SLC6A2 [PMID 17234900, 21693435]; SLC6A3 [PMID 15764732, 17234900, 21693435]; SLC6A4 [PMID 17234900, 21693435]; SST [PMID 21693435, 22056254]; SSTR2 [PMID 21693435, 22056254]; STIM1 [PMID 24953315, 28903495]; TAAR1 [PMID 21693435]; TRPC1 [PMID 24953315, 28903495]; TSHB [PMID 21072367, 21123444, 21693435]; TSHR [PMID 21123444, 21693435]; VDR [PMID 19515364, 20692022, 23433214, 28903495]; VIP [PMID 7733904, 21693435]; VIPR2 [PMID 7733904, 21693435]; WNT5A [PMID 20685861, 21693435].
RAP1B is affected by 3',5'-cyclic AMP [PMID 21693435]; Arsenic Trioxide [PMID 20458559]; Bisphenol B [PMID 34186270]; CH-223191 [PMID 28655636]; Copper [PMID 30911355]; FR900359 [PMID 37730182]; Lactic Acid [PMID 30851411]; acrolein [PMID 32699268]; alpha-pinene [PMID 32699268]; bisphenol A [PMID 33376534, 35999755]; chelator [PMID 30911355]; cisplatin [PMID 27392435]; copper(II) sulfate [PMID 19549813]; dicrotophos [PMID 28302478]; doxorubicin [PMID 29803840]; gallic acid [PMID 34408198]; ivermectin [PMID 32959892]; lead(0) [PMID 28903495]; mifepristone [PMID 17584828]; oxaliplatin [PMID 17762391]; ozone [PMID 32699268]; phenobarbital [PMID 19159669]; sodium arsenite [PMID 12760830]; sunitinib [PMID 31533062]; valproic acid [PMID 29154799].
RAP1B is affected by volatile organic compound [PMID 32699268]; zoledronic acid [PMID 24714768].